Organism: Bos taurus
Type: enzyme
General function: Carbohydrate transport and metabolism

Associated metabolites
Magnesium

Protein: PGM2 protein (gene PGM2, UniProt A6QQ11, BMDBP01591)